Cholesterol 25-hydroxylase (gene CH25H, UniProt O95992, HMDBP03049, locus 10q23); also called Cholesterol 25-monooxygenase, h25OH

Organism: Homo sapiens
EC: 1.14.99.38
Location: Endoplasmic reticulum membrane; Multi-pass membrane protein
General function: Involved in iron ion binding
Specific function: Catalyzes the formation of 25-hydroxycholesterol from cholesterol, leading to repress cholesterol biosynthetic enzymes. May play an important role in regulating lipid metabolism by synthesizing a corepressor that blocks sterol regulatory element binding protein (SREBP) processing. In testis, production of 25-hydroxycholesterol by macrophages may play a role in Leydig cell differentiation.
Domains: FA_hydroxylase (PF04116)

Reactions:
Cholesterol + Reduced acceptor + Oxygen = 25-Hydroxycholesterol + Acceptor + Water (experimental data; R07218)

Associated metabolites:
Fe2+; 25-Hydroxycholesterol; Cholesterol; Oxygen; Water

Pathways:
27-Hydroxylase Deficiency (SMP00720); Cerebrotendinous Xanthomatosis (CTX) (SMP00315); Congenital Bile Acid Synthesis Defect Type II (SMP00314); Congenital Bile Acid Synthesis Defect Type III (SMP00318); Familial Hypercholanemia (FHCA) (SMP00317); Primary bile acid biosynthesis (map00120); Primary bile acid biosynthesis (map00120); Zellweger Syndrome (SMP00316)

Gene Ontology:
Biological process: sterol biosynthetic process; cholesterol metabolic process; fatty acid biosynthetic process; bile acid biosynthetic process
Cellular component: cytosol; endoplasmic reticulum membrane; integral to membrane
Component: endoplasmic reticulum; intracellular membrane-bounded organelle; membrane-bounded organelle; organelle
Function: cation binding; transition metal ion binding; iron ion binding; ion binding; metal ion binding; binding; catalytic activity; oxidoreductase activity
Molecular function: iron ion binding; cholesterol 25-hydroxylase activity; steroid hydroxylase activity
Process: metabolic process; cellular metabolic process; organic acid metabolic process; oxoacid metabolic process; carboxylic acid metabolic process; monocarboxylic acid metabolic process; fatty acid metabolic process; fatty acid biosynthetic process; oxidation reduction

References:
PMID 14702039, PMID 15489334, PMID 15164054, PMID 9852097, PMID 15465627, PMID 16157450